Indoxyl (cpd03369) in ModelSEED biochemistry

formula C8H7NO, charge 0, mass 133.0; SMILES Oc1c[nH]c2ccccc12; InChIKey PCKPVGOLPKLUHR-UHFFFAOYSA-N

Synonyms: 1H-Indol-3-ol; 1H-indol-3-ol; 3-hydroxyindole; indole-3-ol

KEGG C05658; MetaCyc INDOXYL; ChEBI 17840

Formed in:
- O2 + 2 H+ + indol => H2O + Indoxyl (rxn01681, EC 1.14.16.-)
- NADPH + O2 + H+ + indol => H2O + NADP + Indoxyl (rxn11560, EC 1.14.16.-)
- cis-indole-2,3-dihydrodiol => H2O + Indoxyl (rxn25856)
- NADH + O2 + H+ + indol => H2O + NAD + Indoxyl (rxn43926)
- O2 + indol + Reduced flavin <=> H2O + H+ + Indoxyl + Flavin (rxn47243)
Consumed in:
- Indoxyl => Acetylindoxyl (rxn02757)
- O2 + 2 H+ + Indoxyl => H2O + Dihydroxyindole (rxn02838)
- UDP-glucose + Indoxyl => UDP + H+ + Indican (rxn04131, EC 2.4.1.220)
- Indoxyl + UDP-GLUCOSE => UDP + H+ + Indican (rxn17569, EC 2.4.1.220)
- O2 + 2 Indoxyl => 2 H2O + cystoceva (rxn25859)
- 3-phosphoadenylylsulfate + Indoxyl <=> Adenosine 3-5-bisphosphate + H+ + indol-3-yl sulfate (rxn48046)
- Acetyl-CoA + Indoxyl => CoA (rxn58876)